Cdk4 (MGI:MGI:88357)
Organism: Mus musculus
Type: Gene Ontology causal activity model

Annotated activities:
- Cdk4 has cyclin binding; input Ccnd3 [physical interaction: PMID 23109711]
- Cdk4 has cyclin-dependent protein serine/threonine kinase activity [direct assay: PMID 12970171]
- Cdk4 has kinase activity [direct assay: PMID 12124778]
- Cdk4 acts causally upstream of or within cellular response to ionomycin [direct assay: PMID 8543804]
- Cdk4 acts causally upstream of or within cellular response to interleukin-4 [direct assay: PMID 8543804]
- Cdk4 acts causally upstream of or within signal transduction [direct assay: PMID 12130539]
- Cdk4 acts causally upstream of or within regulation of cell cycle [direct assay: PMID 12588994]
- Cdk4 acts causally upstream of or within cellular response to lipopolysaccharide [direct assay: PMID 8543804]
- Cdk4 acts causally upstream of or within protein phosphorylation [direct assay: PMID 12124778]
- Cdk4 acts causally upstream of or within cellular response to phorbol 13-acetate 12-myristate [direct assay: PMID 8543804]
- Cdk4 acts causally upstream of or within regulation of cell population proliferation [mutant phenotype: PMID 12917627]
- Cdk4 has protein binding; input Cdkn1a [physical interaction: PMID 12970760]
- Cdk4 has protein binding; input Ncoa2 [physical interaction: PMID 12130539]
- Cdk4 has protein binding; input Hspa8 [physical interaction: PMID 12588994]
- Cdk4 has protein binding; input Dedd [physical interaction: PMID 21135503]
- Cdk4 has protein binding; input Cdkn1b [physical interaction: PMID 8033213]
- Cdk4 has protein kinase activity [direct assay: PMID 12588994]
Other statements:
- Cdk4 (located in bicellular tight junction (part of crypt of lieberkuhn; part of intestinal crypt stem cell)) [direct assay: PMID 21411630]
- Cdk4 (located in nucleus (part of gut endothelial cell; part of colon epithelium)) [direct assay: PMID 15645444]
- Cdk4 (located in nucleus (part of gut endothelial cell; part of hindgut epithelium)) [direct assay: PMID 15645444]
- Cdk4 (located in nucleus (part of intestine)) [direct assay: PMID 8988060]
- Cdk4 (located in nucleus (part of stromal cell; part of hindgut)) [direct assay: PMID 15645444]
- Cdk4 (located in nucleus) [sequence orthology: PMID 16109376]
- Cdk4 (part of cyclin D2-CDK4 complex) [direct assay: PMID 8543804]
- Cdk4 (part of cyclin-dependent protein kinase holoenzyme complex) [physical interaction: PMID 12970760]
- Cdk4 (part of transcription regulator complex) [direct assay: PMID 10082561]